DNA damage-dependent regulation of E2F1
To live or let die – complexity within the E2F1 pathway. A Poppy Roworth, et al. Mol Cell Oncol. 2015 Jan-Mar;2(1):e970480. PMC4905241, F2

DNA damage-dependent regulation of E2F1. (A) E2F1 is modified following DNA damage resulting in cellular accumulation and upregulation of apoptotic E2F1 target genes and repression of survival pathways. This results in transcription of proapoptotic target genes, which largely affect the intrinsic apoptotic signaling pathway at the mitochondria or, in the case of p53 and p73, increase apoptotic gene transcription to amplify these effects. The intrinsic p53-dependent and -independent pathways that culminate in caspase-3 activation and cell death are shown. Blue describes nuclear events, yellow portrays events at the mitochondrial outer membrane, and green depicts cytoplasmic events. Dashed lines represent steps that have been omitted. (B) The main domains of E2F1 include the nuclear localization signal (NLS), cyclin A binding domain (CycA), the DNA binding domain (DBD), the DP binding domain (DP), the marked box (MB), and the transactivation domain (TAD), which also contains the pRB binding domain (RB). The main modifications of E2F1, the respective residues, and the responsible enzyme are outlined in the figure. Encircled (P) signifies phosphorylation, (Me) methylation, (Ac) acetylation, and (Nd) NEDDylation.

Candidate Homo sapiens genes, from OCR of the figure and alias matching: ATR, ATM, PRMT1, E2F1, MDM2, APAF1, BCL2, BAX, SETD7, NEDD8, PRMT5
